# 7BS C5-uridine RNA methyltransferases
Organism: Homo sapiens
Source: HGNC, mainclass

Members (2):
- TRMT2A, TRMT2B